References for The Tapasin (Tapasin) Family (TC 8.A.196)

Blees, A., K. Reichel, S. Trowitzsch, O. Fisette, C. Bock, R. Abele, G. Hummer, L.V. Schäfer, and R. Tampé. (2015). Assembly of the MHC I peptide-loading complex determined by a conserved ionic lock-switch. Sci Rep 5: 17341.
Gao, B., A. Williams, A. Sewell, and T. Elliott. (2004). Generation of a functional, soluble tapasin protein from an alternatively spliced mRNA. Genes Immun 5: 101-108.
Li, S., K.M. Paulsson, S. Chen, H.O. Sjögren, and P. Wang. (2000). Tapasin is required for efficient peptide binding to transporter associated with antigen processing. J. Biol. Chem. 275: 1581-1586.
Margulies, D.H., J. Jiang, and K. Natarajan. (2020). Structural and dynamic studies of TAPBPR and Tapasin reveal the mechanism of peptide loading of MHC-I molecules. Curr Opin Immunol 64: 71-79.